MNXR171192: reaction in the MetaNetX namespace

Reaction: H(+) + 5'-pApG-3' = 3',3'-cGAMP + H2O
Mass and charge balanced.
Compounds:
- H(+) (MNXM1; mnx:PROTON), H, charge 1, SMILES [H+]
- 5'-pApG-3' (MNXM746830; chebi:142752), C20H23N10O14P2, charge -3, SMILES NC1=NC2=C(N=CN2[C@@H]2O[C@H](COP(=O)([O-])O[C@H]3[C@@H](O)[C@H](N4C=NC5=C4N=CN=C5N)O[C@@H]3COP(=O)([O-])[O-])[C@@H](O)[C@H]2O)C(=O)N1
- 3',3'-cGAMP (MNXM730700; chebi:71501), C20H22N10O13P2, charge -2, SMILES NC1=NC2=C(N=CN2[C@@H]2O[C@@H]3COP(=O)([O-])O[C@H]4[C@@H](O)[C@H](N5C=NC6=C(N)N=CN=C65)O[C@@H]4COP(=O)([O-])O[C@H]3[C@H]2O)C(=O)N1
- H2O (WATER; mnx:WATER), H2O, charge 0, SMILES [H]O[H]

The same reaction in each source database:
- MetaCyc RXN-23274: 3',3'-cyclic GMP-AMP + H2O => 5'-pApG-3' + H+
- Rhea 58800: 3',3'-cGAMP + H2O = 5'-pApG-3' + H(+)
